# ZNF181
Organism: Homo sapiens
Identifier: Q2M3W8
Protein name: Zinc finger protein 181

Regulation collected from pathway and interaction resources:
- STAT1 (Signal transducer and activator of transcription 1-alpha/beta) induces transcription of ZNF181 [DoRothEA-A, HOCOMOCO, JASPAR, KEGG, PAZAR, DoRothEA confidence A; PMID 19122651]

Intercellular roles and location: intracellular